superpathway of fatty acid biosynthesis II (plant)

Organisms with evidence: Mycobacterium tuberculosis H37Rv, Escherichia coli str. K-12 substr. MG1655, Pseudomonas aeruginosa PAO1, Lathyrus oleraceus, Arabidopsis thaliana, Homo sapiens, Streptococcus pneumoniae, Brassica napus, Vibrio cholerae, Enterococcus faecalis, Aerococcus viridans, Hedera helix, Persea americana, Chloroflexus aurantiacus, Acidianus brierleyi, Metallosphaera sedula, Saccharomyces cerevisiae
Source: MetaCyc
The source copy stores no step order; order and directions below are inferred from shared metabolites.

Identifier: PWY-5156
Pathway class: Fatty Acid Biosynthesis
Sub-pathways: palmitate biosynthesis II (type II fatty acid synthase); stearate biosynthesis II (bacteria and plants); oleate biosynthesis I (plants); fatty acid biosynthesis initiation (type II)
Expected taxonomic range: Viridiplantae
Key reactions: beta-ketoacyl-ACP synthase; crotonyl-[acp] reductase

Steps:
1. acetyl-CoA + a malonyl-[acp] + H+ => an acetoacetyl-[acp] + coenzyme A + CO2 (EC 2.3.1.180; 2.3.1.180-RXN)
   enzyme: acetoacyl-[acp] synthase [Mycobacterium tuberculosis], encoded by fas (P95029)
   enzyme: β-ketoacyl-ACP synthase [Escherichia coli], encoded by fabH (b1091); inhibited by thiolactomycin, an acyl-[acyl-carrier protein] (competitive), an acyl-[acyl-carrier protein]; located in cytosol
   enzyme: β-ketoacyl-[acyl-carrier-protein] synthase [Pseudomonas aeruginosa], encoded by fabY (PA5174)
   enzyme: beta-ketoacyl-ACP synthase [Pisum sativum], encoded by KAS III
   follows step 39
2. an acetoacetyl-[acp] + NADPH + H+ => a (3R)-3-hydroxybutanoyl-[acp] + NADP+ (EC 1.1.1.100; RXN-9514)
   enzyme: acetoacetyl-[acp] reductase [Escherichia coli], encoded by fabG (b1093); inhibited by trans-5-O-caffeoyl-D-quinate, Ca2+, Mg2+, (-)-epigallocatechin-3-O-gallate; located in cytosol
   enzyme: acetoacyl-[acp] reductase [Mycobacterium tuberculosis], encoded by fas (P95029)
   enzyme: acetoacetyl-[acyl-carrier-protein]:NADPH+ oxidoreductase [Arabidopsis thaliana], encoded by AT1G24360 (At1g24360); located in chloroplast stroma
   enzyme: acetoacetyl-[acyl-carrier protein] reductase [Homo sapiens], encoded by CBR4 (Q8N4T8) + HSD17B8 (Q92506); located in mitochondrial lumen, mitochondrion
3. a (3R)-3-hydroxybutanoyl-[acp] => H2O + a (2E)-but-2-enoyl-[acp] (EC 4.2.1.59; 4.2.1.58-RXN)
   enzyme: (3R)-3-hydroxybutanoyl-[acyl-carrier protein] dehydratase [Escherichia coli], encoded by fabZ (b0180); located in cytosol
   enzyme: (3R)-3-hydroxybutanoyl-[acp] dehydratase [Homo sapiens], encoded by HTD2 (P86397); located in mitochondrion, nucleolus
   enzyme: (R)-3-hydroxybutanoyl-[acyl-carrier protein] hydro-lyase [Mycobacterium tuberculosis], encoded by fas (P95029)
4. a (2E)-but-2-enoyl-[acp] + NADH + H+ => a butanoyl-[acp] + NAD+ (EC 1.3.1.9; RXN-9657)
   enzyme: crotonyl-[acyl-carrier-protein] reductase (NADH) [Streptococcus pneumoniae], encoded by fabK (Q9FBC5); cofactors: FMN; activated by ammonium
   enzyme: crotonyl-[acyl-carrier-protein] reductase [Escherichia coli], encoded by fabI (b1288); inhibited by palmitoyl-CoA; located in cytosol
   enzyme: crotonyl-[acp] reductase [Brassica napus], encoded by enrA1 (Q93X66)
   enzyme: crotonyl-[acyl-carrier-protein] reductase (NADH) [Vibrio cholerae], encoded by fabV (B1P0R8)
   enzyme: crotonyl-[acp] reductase [Mycobacterium tuberculosis], encoded by fas (P95029)
5. a butanoyl-[acp] + a malonyl-[acp] + H+ => a 3-oxohexanoyl-[acp] + CO2 + a soluble [acyl-carrier protein] (EC 2.3.1.179, 2.3.1.41; RXN-9516)
   enzyme: β-ketohexanoyl-[acp] synthase [Escherichia coli], encoded by fabB (b2323); located in cytosol
   enzyme: butyryl-[acp]:malonyl-[acyl-carrier protein] C-acyltransferase (decarboxylating) [Arabidopsis thaliana], encoded by KASI (At5g46290)
   enzyme: 3-oxo-hexanoyl-[acyl-carrier protein] synthase [Mycobacterium tuberculosis], encoded by fas (P95029)
   follows step 39
6. a 3-oxohexanoyl-[acp] + NADPH + H+ => a (3R)-3-hydroxyhexanoyl-[acp] + NADP+ (EC 1.1.1.100; RXN-9518)
   enzyme: 3-oxotehexanoyl-[acyl-carrier protein] reductase [Homo sapiens], encoded by CBR4 (Q8N4T8) + HSD17B8 (Q92506); located in mitochondrial lumen, mitochondrion
   enzyme: (R)-3-hydroxyhexanoyl-[acp] reductase [Mycobacterium tuberculosis], encoded by fas (P95029)
   enzyme: (R)-3-hydroxyhexanoyl-[acyl-carrier-protein]:NADP+ oxidoreductase [Arabidopsis thaliana], encoded by AT1G24360 (At1g24360); located in chloroplast stroma
7. a (3R)-3-hydroxyhexanoyl-[acp] => a (2E)-hex-2-enoyl-[acp] + H2O (EC 4.2.1.59; RXN-9520)
   enzyme: (3R)-3-hydroxyhexanoyl-[acp] dehydratase [Homo sapiens], encoded by HTD2 (P86397); located in mitochondrion, nucleolus
   enzyme: (R)3-hydroxyhexanoyl-[acp]-[acyl-carrier protein]hydro-lyase (trans-hex-2-enoyl-[acyl-carrier-protein]-forming), gene not recorded (protein 3-hydroxyacyl-ACP dehydrase monomer)
   enzyme: (3R)-3-hydroxyhexanoyl-[acyl-carrier protein] dehydratase [Escherichia coli], encoded by fabZ (b0180); located in cytosol
   enzyme: (R)-3-hydroxyhexanoyl-[acp] dehydratase [Mycobacterium tuberculosis], encoded by fas (P95029)
8. a (2E)-hex-2-enoyl-[acp] + NADH + H+ => a hexanoyl-[acp] + NAD+ (EC 1.3.1.9; RXN-9658)
   enzyme: hexanoyl-[acp] reductase [Mycobacterium tuberculosis], encoded by fas (P95029)
   enzyme: hexanoyl-[acp] reductase [Brassica napus], encoded by enrA1 (Q93X66)
   enzyme: hexanoyl-[acyl-carrier-protein] reductase [Escherichia coli], encoded by fabI (b1288); located in cytosol
9. a hexanoyl-[acp] + a malonyl-[acp] + H+ => a 3-oxooctanoyl-[acp] + CO2 + a soluble [acyl-carrier protein] (EC 2.3.1.179, 2.3.1.41; RXN-9523)
   enzyme: hexanoyl-[acp]:malonyl-[acyl-carrier protein] C-acyltransferase (decarboxylating) [Arabidopsis thaliana], encoded by KASI (At5g46290)
   enzyme: β-ketooctanoyl-[acp] synthase [Escherichia coli], encoded by fabB (b2323); located in cytosol
   enzyme: 3-oxo-octanoyl-[acyl-carrier protein] synthase [Mycobacterium tuberculosis], encoded by fas (P95029)
   follows step 39
10. a 3-oxooctanoyl-[acp] + NADPH + H+ => a (3R)-3-hydroxyoctanoyl-[acp] + NADP+ (EC 1.1.1.100; RXN-9524)
   enzyme: (R)-3-hydroxyoctanoyl-[acp] reductase [Mycobacterium tuberculosis], encoded by fas (P95029)
   enzyme: (R)-3-hydroxyoctanoyl-[acyl-carrier-protein]:NADP+ oxidoreductase [Arabidopsis thaliana], encoded by AT1G24360 (At1g24360); located in chloroplast stroma
   enzyme: 3-oxooctanoyl-[acyl-carrier protein] reductase [Homo sapiens], encoded by CBR4 (Q8N4T8) + HSD17B8 (Q92506); located in mitochondrial lumen, mitochondrion
11. a (3R)-3-hydroxyoctanoyl-[acp] => a (2E)-oct-2-enoyl-[acp] + H2O (EC 4.2.1.59; 4.2.1.59-RXN)
   enzyme: (3R)-3-hydroxyoctanoyl-[acyl-carrier protein] dehydratase [Escherichia coli], encoded by fabZ (b0180); located in cytosol
   enzyme: (3R)-3-hydroxyoctanoyl-[acp] dehydratase [Homo sapiens], encoded by HTD2 (P86397); located in mitochondrion, nucleolus
   enzyme: 3-hydroxyoctanoyl-[acp] dehydratase [Mycobacterium tuberculosis], encoded by fas (P95029)
   enzyme: (R)3-hydroxyoctanoyl-[acp]-[acyl-carrier protein]hydro-lyase (trans-oct-2-enoyl-[acyl-carrier-protein]-forming), gene not recorded (protein 3-hydroxyacyl-ACP dehydrase monomer)
12. a (2E)-oct-2-enoyl-[acp] + NADH + H+ => an octanoyl-[acp] + NAD+ (EC 1.3.1.9; RXN-9659)
   enzyme: octanoyl-[acp] reductase [Brassica napus], encoded by enrA1 (Q93X66)
   enzyme: octanoyl-[acp] reductase [Mycobacterium tuberculosis], encoded by fas (P95029)
   enzyme: octanoyl-[acyl-carrier-protein] reductase [Escherichia coli], encoded by fabI (b1288); inhibited by (-)-epigallocatechin-3-O-gallate (competitive); located in cytosol
13. an octanoyl-[acp] + a malonyl-[acp] + H+ => a 3-oxodecanoyl-[acp] + CO2 + a soluble [acyl-carrier protein] (EC 2.3.1.179, 2.3.1.41; RXN-9527)
   enzyme: β-ketodecanoyl-[acp] synthase [Escherichia coli], encoded by fabB (b2323); located in cytosol
   enzyme: octanoyl-[acp]:malonyl-[acyl-carrier protein] C-acyltransferase (decarboxylating) [Arabidopsis thaliana], encoded by KASI (At5g46290)
   enzyme: 3-oxo-decanoyl-[acyl-carrier protein] synthase [Mycobacterium tuberculosis], encoded by fas (P95029)
   follows step 39
14. a 3-oxodecanoyl-[acp] + NADPH + H+ => a (3R)-3-hydroxydecanoyl-[acp] + NADP+ (EC 1.1.1.100; RXN-9528)
   enzyme: 3-oxodecanoyl-[acyl-carrier protein] reductase [Homo sapiens], encoded by CBR4 (Q8N4T8) + HSD17B8 (Q92506); located in mitochondrial lumen, mitochondrion
   enzyme: (R)-3-hydroxydecanoyl-[acp] reductase [Mycobacterium tuberculosis], encoded by fas (P95029)
   enzyme: (R)-3-hydroxydecanoyl-[acyl-carrier-protein]:NADP+ oxidoreductase [Arabidopsis thaliana], encoded by AT1G24360 (At1g24360); located in chloroplast stroma
15. a (3R)-3-hydroxydecanoyl-[acp] => a (2E)-dec-2-enoyl-[acp] + H2O (EC 4.2.1.59; RXN-9655)
   enzyme: (R)-3-hydroxydecanoyl-[acp] dehydratase [Mycobacterium tuberculosis], encoded by fas (P95029)
   enzyme: (3R)-3-hydroxydecanoyl-[acyl-carrier protein] dehydratase [Escherichia coli], encoded by fabZ (b0180); located in cytosol
   enzyme: 3-hydroxydecanoyl-[acp] dehydrase [Escherichia coli], encoded by fabA (b0954); located in cytosol
   enzyme: (3R)-3-hydroxydecanoyl-[acp] dehydratase [Homo sapiens], encoded by HTD2 (P86397); located in mitochondrion, nucleolus
   enzyme: (3R)-3-hydroxydecanoyl-[acp] dehydratase [Enterococcus faecalis], encoded by fabN (EF_0284)
16. a (2E)-dec-2-enoyl-[acp] + NADH + H+ => a decanoyl-[acp] + NAD+ (EC 1.3.1.9; RXN-9660)
   enzyme: decanoyl-[acyl-carrier-protein] reductase [Escherichia coli], encoded by fabI (b1288); located in cytosol
   enzyme: decanoyl-[acp] reductase [Mycobacterium tuberculosis], encoded by fas (P95029)
   enzyme: decanoyl-[acp] reductase [Brassica napus], encoded by enrA1 (Q93X66)
17. a decanoyl-[acp] + a malonyl-[acp] + H+ => a 3-oxododecanoyl-[acp] + CO2 + a soluble [acyl-carrier protein] (EC 2.3.1.179, 2.3.1.41; RXN-9531)
   enzyme: β-ketododecanoyl-[acp] synthase [Escherichia coli], encoded by fabB (b2323); located in cytosol
   enzyme: decanoyl-[acp]:malonyl-[acyl-carrier protein] C-acyltransferase (decarboxylating) [Arabidopsis thaliana], encoded by KASI (At5g46290)
   enzyme: 3-oxo-dodecanoyl-[acyl-carrier protein] synthase [Mycobacterium tuberculosis], encoded by fas (P95029)
   follows step 39
18. a 3-oxododecanoyl-[acp] + NADPH + H+ => a (3R)-3-hydroxydodecanoyl-[acp] + NADP+ (EC 1.1.1.100; RXN-9532)
   enzyme: (R)-3-hydroxydodecanoyl-[acp] reductase [Mycobacterium tuberculosis], encoded by fas (P95029)
   enzyme: (R)-3-hydroxydodecanoyl-[acyl-carrier-protein]:NADP+ oxidoreductase [Arabidopsis thaliana], encoded by AT1G24360 (At1g24360); located in chloroplast stroma
   enzyme: 3-oxododecanoyl-[acyl-carrier protein] reductase [Homo sapiens], encoded by CBR4 (Q8N4T8) + HSD17B8 (Q92506); located in mitochondrial lumen, mitochondrion
19. a (3R)-3-hydroxydodecanoyl-[acp] => a (2E)-dodec-2-enoyl-[acp] + H2O (EC 4.2.1.59; RXN-9533)
   enzyme: (R)-3-hydroxydodecanoyl-[acp] dehydratase [Mycobacterium tuberculosis], encoded by fas (P95029)
   enzyme: (3R)-3-hydroxydodecanoyl-[acyl-carrier protein] dehydratase [Escherichia coli], encoded by fabZ (b0180); located in cytosol
   enzyme: (3R)-3-hydroxydodecanoyl dehydratase [Aerococcus viridans], encoded by fabQ (D4YGY2)
   enzyme: (3R)-3-hydroxydodecanoyl-[acp] dehydratase [Homo sapiens], encoded by HTD2 (P86397); located in mitochondrion, nucleolus
   enzyme: (R)3-hydroxydodecanoyl-[acp]-[acyl-carrier protein]hydro-lyase (trans-dodeca-2-enoyl-[acyl-carrier-protein]-forming), gene not recorded (protein 3-hydroxyacyl-ACP dehydrase monomer)
20. a (2E)-dodec-2-enoyl-[acp] + NADH + H+ => a dodecanoyl-[acp] + NAD+ (EC 1.3.1.9; RXN-9661)
   enzyme: dodecanoyl-[acp] reductase [Mycobacterium tuberculosis], encoded by fas (P95029)
   enzyme: dodeconyl-[acp] reductase [Brassica napus], encoded by enrA1 (Q93X66)
   enzyme: dodecanoyl-[acyl-carrier-protein] reductase [Escherichia coli], encoded by fabI (b1288); located in cytosol
21. a dodecanoyl-[acp] + a malonyl-[acp] + H+ => a 3-oxotetradecanoyl-[acp] + CO2 + a soluble [acyl-carrier protein] (EC 2.3.1.41, 2.3.1.179; RXN-9535)
   enzyme: a dodecanoyl-[acp]:malonyl-[acyl-carrier protein] C-acyltransferase (decarboxylating) [Arabidopsis thaliana], encoded by KASI (At5g46290)
   enzyme: β-ketomeristoyl-[acp] synthase [Escherichia coli], encoded by fabB (b2323); located in cytosol
   enzyme: a dodecanoyl-[acp]:malonyl-[acyl-carrier protein] C-acyltransferase (decarboxylating) [Mycobacterium tuberculosis], encoded by fas (P95029)
   follows step 39
22. a 3-oxotetradecanoyl-[acp] + NADPH + H+ => a (3R)-3-hydroxytetradecanoyl-[acp] + NADP+ (EC 1.1.1.100; RXN-9536)
   enzyme: (R)-3-hydroxymyristoyl-[acp] reductase [Mycobacterium tuberculosis], encoded by fas (P95029)
   enzyme: (R)-3-hydroxymyristoyl-[acyl-carrier-protein]:NADP+ oxidoreductase [Arabidopsis thaliana], encoded by AT1G24360 (At1g24360); located in chloroplast stroma
   enzyme: 3-oxotetradecanoyl-[acyl-carrier protein] reductase [Homo sapiens], encoded by CBR4 (Q8N4T8) + HSD17B8 (Q92506); located in mitochondrial lumen, mitochondrion
23. a (3R)-3-hydroxytetradecanoyl-[acp] => a (2E)-tetradec-2-enoyl-[acp] + H2O (EC 4.2.1.59; RXN-9537)
   enzyme: (R)3-hydroxymyristoyl-[acp]-[acyl-carrier protein]hydro-lyase (trans-tetradeca-2-enoyl-[acyl-carrier-protein]-forming), gene not recorded (protein 3-hydroxyacyl-ACP dehydrase monomer)
   enzyme: (3R)-3-hydroxytetradecanoyl-[acp] dehydratase [Homo sapiens], encoded by HTD2 (P86397); located in mitochondrion, nucleolus
   enzyme: (R)-3-hydroxymyristoyl-[acp] dehydratase [Mycobacterium tuberculosis], encoded by fas (P95029)
   enzyme: (3R)-3-hydroxymyristoyl-[acyl-carrier protein] dehydratase [Escherichia coli], encoded by fabZ (b0180); located in cytosol
24. a (2E)-tetradec-2-enoyl-[acp] + NADH + H+ => a myristoyl-[acp] + NAD+ (EC 1.3.1.9; RXN-9662)
   enzyme: myristoyl-[acp] reductase [Brassica napus], encoded by enrA1 (Q93X66)
   enzyme: myristoyl-[acyl-carrier-protein] reductase [Escherichia coli], encoded by fabI (b1288); located in cytosol
   enzyme: myristoyl-[acp] reductase [Mycobacterium tuberculosis], encoded by fas (P95029)
25. a myristoyl-[acp] + a malonyl-[acp] + H+ => a 3-oxohexadecanoyl-[acp] + CO2 + a soluble [acyl-carrier protein] (EC 2.3.1.179, 2.3.1.41; RXN-9539)
   enzyme: β-ketopalmityl-[acp] synthase [Escherichia coli], encoded by fabB (b2323); located in cytosol
   enzyme: myristoyl-[acyl-carrier protein]:malonyl-[acyl-carrier protein] C-acyltransferase (decarboxylating) [Arabidopsis thaliana], encoded by KASI (At5g46290)
   enzyme: 3-oxo-palmitoyl-[acyl-carrier protein] synthase [Mycobacterium tuberculosis], encoded by fas (P95029)
   follows step 39
26. a 3-oxohexadecanoyl-[acp] + NADPH + H+ => a (3R)-3-hydroxyhexadecanoyl-[acp] + NADP+ (EC 1.1.1.100; RXN-9540)
   enzyme: (R)-3-hydroxypalmitoyl-[acyl-carrier-protein]:NADP+ oxidoreductase [Arabidopsis thaliana], encoded by AT1G24360 (At1g24360); located in chloroplast stroma
   enzyme: (R)-3-hydroxypalmitoyl-[acp] reductase [Mycobacterium tuberculosis], encoded by fas (P95029)
27. a (3R)-3-hydroxyhexadecanoyl-[acp] => H2O + a (2E)-hexadec-2-enoyl-[acp] (EC 4.2.1.59; 4.2.1.61-RXN)
   enzyme: 3-hydroxypalmitoyl-[acp] dehydratase [Mycobacterium tuberculosis], encoded by fas (P95029)
   enzyme: (3R)-3-hydroxypalmitoyl-[acyl-carrier protein] dehydratase [Escherichia coli], encoded by fabZ (b0180); located in cytosol
28. a (2E)-hexadec-2-enoyl-[acp] + NADH + H+ => a palmitoyl-[acp] + NAD+ (EC 1.3.1.9; RXN-9663)
   enzyme: palmitoyl-[acp] reductase [Brassica napus], encoded by enrA1 (Q93X66)
   enzyme: palmitoyl-[acp] reductase [Mycobacterium tuberculosis], encoded by fas (P95029)
   enzyme: palmitoyl-[acyl-carrier-protein] reductase [Escherichia coli], encoded by fabI (b1288); located in cytosol
29. a palmitoyl-[acp] + a malonyl-[acp] + H+ => a 3-oxooctadecanoyl-[acp] + CO2 + a soluble [acyl-carrier protein] (EC 2.3.1.41; RXN-9632)
   enzyme: 3-ketostearoyl-[acp] synthase [Arabidopsis thaliana], encoded by KASII (At1g74960)
   enzyme: 3-oxo-stearoyl-[acyl-carrier protein] synthase [Mycobacterium tuberculosis], encoded by fas (P95029)
   follows step 39
30. a 3-oxooctadecanoyl-[acp] + NADPH + H+ => a (3R)-3-hydroxyoctadecanoyl-[acp] + NADP+ (EC 1.1.1.100; RXN-9633)
   enzyme: (R)-3-hydroxystearoyl-[acp] reductase [Mycobacterium tuberculosis], encoded by fas (P95029)
   enzyme: (R)-3-hydroxystearoyl-[acyl-carrier-protein]:NADP+ oxidoreductase [Arabidopsis thaliana], encoded by AT1G24360 (At1g24360); located in chloroplast stroma
31. a (3R)-3-hydroxyoctadecanoyl-[acp] => a (2E)-octadec-2-enoyl-[acp] + H2O (EC 4.2.1.59; RXN-9634)
   enzyme: 3-hydroxystearoyl-[acyl-carrier protein] dehydratase [Mycobacterium tuberculosis], encoded by fas (P95029)
32. a (2E)-octadec-2-enoyl-[acp] + NADH + H+ => a stearoyl-[acp] + NAD+ (EC 1.3.1.9; RXN-9635)
   enzyme: stearoyl-[acp] reductase [Brassica napus], encoded by enrA1 (Q93X66)
   enzyme: steroyl-[acp] reductase [Mycobacterium tuberculosis], encoded by fas (P95029)
33. a stearoyl-[acp] + 2 reduced ferredoxin [iron-sulfur] cluster + oxygen + 2 H+ => an oleoyl-[acp] + 2 oxidized ferredoxin [iron-sulfur] cluster + 2 H2O (EC 1.14.19.2; RXN-7903)
   enzyme: stearoyl-[acyl-carrier-protein] 9-desaturase [Hedera helix], encoded by DES4 (Q4KN79)
   enzyme: palmytoyl-[acp] 9-desaturase [Persea americana], encoded by FAB2 (Q9SEK6); cofactors: binuclear non-heme iron cluster; activated by catalase
34. an oleoyl-[acp] + H2O => a soluble [acyl-carrier protein] + oleate + H+ (EC 3.1.2.14; 3.1.2.14-RXN)
   enzyme: S-oleoyl-[fatty acid synthase] thioesterase [Homo sapiens], encoded by OLAH (Q9NV23); located in cytosol, cytoplasm
35. a stearoyl-[acp] + H2O => stearate + a soluble [acyl-carrier protein] + H+ (EC 3.1.2.14; RXN-9548)
   enzyme: acyl-[acp] thioesterase (fatty acyl-[acyl-carrier-protein] hydrolase FatB), gene not recorded
   follows step 32
36. a palmitoyl-[acp] + H2O => palmitate + a soluble [acyl-carrier protein] + H+ (EC 3.1.2.14; RXN-9549)
   enzyme: acyl-[acp] thioesterase (fatty acyl-[acyl-carrier-protein] hydrolase FatB), gene not recorded
   follows step 28
37. a dodecanoyl-[acp] + H2O => a soluble [acyl-carrier protein] + laurate + H+ (EC 3.1.2.21; 3.1.2.21-RXN)
   enzyme: acyl-[acp] thioesterase (fatty acyl-[acyl-carrier-protein] hydrolase FatB), gene not recorded
   follows step 20
38. acetyl-CoA + a [carboxyl-carrier protein dimer]-N6-carboxybiotinyl-L-lysine => malonyl-CoA + a [biotin carboxyl-carrier-protein dimer]-N6-biotinyl-L-lysine (EC 2.1.3.15; RXN0-5055)
   enzyme: acetyl-CoA carboxylase [Arabidopsis thaliana], encoded by ACCD (AtCg00500) + CAC3 (At2g38040); located in chloroplast
   enzyme: biotin carboxylase [Homo sapiens], encoded by ACC2 (O00763); located in membrane, mitochondrion, nucleus, cytoplasm
   enzyme: acetyl/propionyl-coa carboxylase alpha chain [Mycobacterium tuberculosis], encoded by accD6 (Rv2247) + accA3 (Rv3285)
   enzyme: acetyl-CoA carboxyltransferase [Chloroflexus aurantiacus], encoded by accD (Caur_1648) + accA (A9WBQ8)
   enzyme: acetyl-CoA carboxylase [Homo sapiens], encoded by ACC1 (Q13085); located in cytoskeleton, cytosol, mitochondrion, cytoplasm, nucleolus
   enzyme: acetyl CoA carboxytransferase [Acidianus brierleyi], encoded by accB (Q877I4) + accC (Q877I5) + pccB (Q877I3); activated by Mg2+ (allosteric); inhibited by (R)-methylmalonyl-CoA, succinyl-CoA, coenzyme A, malonyl-CoA
   enzyme: acetyl-CoA carboxyltransferase [Escherichia coli], encoded by accA (b0185) + accD (b2316); inhibited by dethiobiotin (noncompetitive), an acyl-[acyl-carrier protein], moiramide B (competitive), a pyrrolidine dione; located in cytosol
   enzyme: acetyl-CoA carboxytransferase [Metallosphaera sedula], encoded by Msed_1375 (A4YGI1) + Msed_0148 (A4YD23) + Msed_0147 (A4YD22)
39. malonyl-CoA + a soluble [acyl-carrier protein] => coenzyme A + a malonyl-[acp] (EC 2.3.1.39; MALONYL-COA-ACP-TRANSACYL-RXN)
   enzyme: malonyl CoA-acyl carrier protein transacylase [Homo sapiens], encoded by MCAT (Q8IVS2); located in mitochondrion, membrane
   enzyme: malonyl CoA-acyl carrier protein transacylase, mitochondrial [Saccharomyces cerevisiae], encoded by MCT1 (YOR221C)
   enzyme: [acyl-carrier protein] S-malonyltransferase, gene not recorded
   enzyme: malonyl-CoA:ACP transacylase, gene not recorded
   enzyme: [acyl-carrier-protein] S-malonyltransferase [Escherichia coli], encoded by fabD (b1092); inhibited by coenzyme A (competitive), p-chloromercuribenzoate, a malonyl-[acp] (competitive), iodoacetamide, acetyl-CoA (competitive), N-ethylmaleimide; located in cytosol
   enzyme: [acyl-carrier-protein] S-malonyltransferase, encoded by mmpC (Q8RL73)
   enzyme: [acyl-carrier-protein] S-malonyltransferase [Brassica napus], encoded by Fab D
   enzyme: [acyl-carrier-protein] S-malonyltransferase [Mycobacterium tuberculosis], encoded by fabD
   follows step 34, 29, 35, 5, 9, 13, 17, 21, 25, 36, 37
40. oleate + coenzyme A + ATP => oleoyl-CoA + AMP + diphosphate (EC 6.2.1.3; RXN-9644)
   enzyme: acyl-CoA synthetase [Saccharomyces cerevisiae], encoded by FAA2 (YER015W); located in peroxisomal membrane
   enzyme: oleate:CoA ligase [Arabidopsis thaliana], encoded by LACS9 (At1g77590); located in plastid envelope
   enzyme: oleate:CoA ligase (AMP-forming) [Homo sapiens], encoded by ACSL1 (P33121)
   follows step 34
41. stearate + coenzyme A + ATP => stearoyl-CoA + AMP + diphosphate (EC 6.2.1.3; RXN-16380)
   enzyme: long-chain-fatty-acid-CoA ligase (long-chain acyl-CoA synthetase 9), gene not recorded
   follows step 35
42. palmitate + coenzyme A + ATP => palmitoyl-CoA + diphosphate + AMP (EC 6.2.1.3; RXN-9623)
   enzyme: palmitate:CoA ligase (AMP-forming) [Homo sapiens], encoded by ACSL1 (P33121)
   enzyme: palmitate-CoA ligase [Homo sapiens], encoded by SLC27A2 (O14975); located in peroxisomal membrane, endoplasmic reticulum, peroxisomal lumen
   follows step 36
43. laurate + coenzyme A + ATP => lauroyl-CoA + diphosphate + AMP (EC 6.2.1.2, 6.2.1.3; RXN-16393)
   enzyme: fatty acyl-CoA synthetase (long-chain-fatty-acid-CoA ligase), gene not recorded
   follows step 37

Genes (46): fas, fabH, fabY, KAS III, fabG, AT1G24360, CBR4, HSD17B8, fabZ, HTD2, fabK, fabI, enrA1, fabV, fabB, KASI, fabA, fabN, fabQ, KASII, DES4, FAB2, OLAH, ACCD, CAC3, ACC2, accD6, accA3, accD, accA, ACC1, accB, accC, pccB, Msed_1375, Msed_0148, Msed_0147, MCAT, MCT1, fabD, mmpC, Fab D, FAA2, LACS9, ACSL1, SLC27A2
